EC 3.5.4.1: cytosine deaminase (BRENDA) (part 4 of 5)
Reaction: cytosine + H2O = Uracil + NH3
Application in Saccharomyces cerevisiae: medicine [Katsuragi 1986b, Kim 1998]; medicine (facilitate pharmacological advance, possible application is transfer of FCY1 and FCA1 to mammalian cells naturally lacking enzyme activity, these genes should confer lethal sensitivity to 5-fluorocytosine) [Erbs 1997]; medicine (enzyme is interesting for anticancer gene therapy since it deaminates the prodrug 5-fluorocytosine to the active drug 5-fluorouracil) [Hsu 2003]; analysis (crystallization strategy named microseed matrix screening, differential chelation pattern of cations by acidic surfaces of proteins within crystal lattice as a critical parameter of crystal nucleation and growth) [Ireton 2004]; pharmacology (applicability of gene-directed enzyme prodrug therapy, feasibility of using magnetic resonance spectroscopy and optical imaging to measure non-invasively expression and function of cytosine deaminase in a preclinical tumor model) [Xing 2008]; medicine (cytosine deaminase gene therapy combined with radiation treatment in breast carcinoma bone tumor, which is painful and causes osteolysis, is evaluated in a 4T1murine breast carcinoma model, overview) [Ou-Yang 2006]; medicine (hypoxia-inducible cytosine deaminase/5-fluorocytosine therapy in combination with radiation therapy shows both a pronounced bystander effect and a radiosensitizing effect under hypoxic conditions) [Chen 2007]; pharmacology (cancer chemotherapy, antibody-directed enzyme-prodrug therapy (GDEPT/ADEPT), biopanning assay) [Mallano 2008]; pharmacology (applicability of gene-directed enzyme prodrug therapy using the capability of human adipose tissue-derived mesenchymal stem cells (AT-MSC) as cellular vehicles expressing cytosine deaminase, CDy-AT-MSC/5FC-system, analyzed in cell lines and xenografts) [Kucerova 2008]; medicine (the hyaluronan binding domain of tumor necrosis factor alpha-stimulated gene-6-cytosine deaminase fusion protein is an alternative to antibody-directed prodrug enzyme therapy approaches for cancer treatment) [Park 2009]; medicine (efficiency of gene-directed enzyme/prodrug therapy (GDEPT) based on combination of fusion yeast cytosine deaminase (yCD) and 5-fluorocytosine (5FC) on model human medullary thyroid carcinoma (MTC) cell line TT is determined. Significant bystander effect is shown in vitro and 5-fluorocytosine administration results in potent antitumor effect in vivo. In addition high efficiency of cell-mediated GDEPT is shown, when human mesenchymal stromal cells are used as delivery vehicles in direct cocultures in vitro) [Kucerova 2011]
Application in Saccharomyces cerevisiae: molecular biology (structure-based, computation-guided predictive method for reversibly controlling enzyme activity using covalently attached photo-responsive azobenzene groups. Application on yeast cytosine deaminase obtains an about 3fold change in enzyme activity by the photo-controlled modulation of the enzyme's active site lid structure, while fully maintaining thermostability. Multiple cycles of switching, controllable in real time, are possible) [Blacklock 2018]; agriculture (construction of a fusion protein of fluorocytosine deaminase FCY with the bacterial uracil phosphoribosyl transferase (UPP) gene. The recombinant protein converts the precursor 5-fluorocytosine into 5-fluorouracyl, used in the treatment of a range of cancers. The FCY-UPP gene construct acts in a cell-autonomous manner and can inactivate slow developmental processes like lateral root formation by targeting pericycle cells. The 5-fluorouracil precursor acts systemically the tissular inactivation is reversible, and can be used to synchronize plant responses or to determine cell type-specific functions during different developmental stages) [Leonhardt 2019]
Names used in Saccharomyces cerevisiae: cytosine deaminase Y [Yu 1976a]; CD [Ko 2003, Xing 2008, Kucerova 2008]; cytosine deaminase [Maier 2006]; yCD [Mallano 2008, Wang 2012, Kucerova 2011]; FCY1 [Zhao 2017]

Protein in Homo sapiens: recombinant enzyme [Li 2005]; studied in [Tirandaz 2006, Li 2012, Dang 2011, Suspene 2011]
Natural substrates and products in Homo sapiens: a small fraction of human mitochondrial genomes are edited by APOBEC3 deaminases in the cytoplasm. Nuclear DNA tably segments of MYC and TP53, can be hyperedited by APOBEC3A [Suspene 2011]
Substrates and products in Homo sapiens: 5-fluorocytosine + H2O -> 5-fluorouracil + NH3 (recombinant enzyme expressed in Clostridium sp.) [Tirandaz 2006]; 5-fluorocytosine + H2O -> 5-fluorouracil + NH3 [Li 2012]
Inhibitors (-) in Homo sapiens: (1R,2S)-(-)-ephedrine [Li 2012]; (alpha-D-glucopyranosylthio)gold [Li 2012]; (R)-2,10,11-trihydroxy-N-propyl-noraporphine [Li 2012]; (R)-2,10,11-trihydroxyaporphine [Li 2012]; (R)-apomorphine [Li 2012]; (R)-N-allylnorapomorphine [Li 2012]; (R)-propylnorapomorphine [Li 2012]; (S)-carbidopa [Li 2012]; 1-phenyl-2,3,4,5-tetrahydro-1H-3-benzazepine-7,8-diol [Li 2012]; 3,4-dihydroxyphenylacetic acid [Li 2012]; 4-chloromercuribenzoic acid [Li 2012]; 4-[(2-sulfanyl-1H-imidazol-1-yl)methyl]phenol [Li 2012]; 5'-guanidinonaltrindole [Li 2012]; 6-amino-6,7-dihydroxy-1,2,3,4-tetrahydronaphthalene [Li 2012]; 6-hydroxy-DL-DOPA [Li 2012]; aurintricarboxylic acid [Li 2012]; caffeic acid [Li 2012]; cephapirin [Li 2012]; dephostatin [Li 2012]; dihydrexidine [Li 2012]; ebselen [Li 2012]; hispidin [Li 2012]; hydroquinone [Li 2012]; iodoacetamide [Li 2012]; methyl 3-hydroxy-DL-tyrosinate [Li 2012]; myricetin [Li 2012]; N-acetyldopamine [Li 2012]; nordihydroguaiaretic acid [Li 2012]; p-benzoquinone [Li 2012]; piceatannol [Li 2012]; PPNDS tetrasodium [Li 2012]; SCH202676 [Li 2012]; SKF-89626 [Li 2012]
IC50 in Homo sapiens: 0.00013 mM for 4-chloromercuribenzoic acid (pH 7.4, 37°C) [Li 2012]; 0.00017 mM for p-benzoquinone (pH 7.4, 37°C) [Li 2012]; 0.00036 mM for (alpha-D-glucopyranosylthio)gold (pH 7.4, 37°C) [Li 2012]; 0.00043 mM for dephostatin (pH 7.4, 37°C) [Li 2012]; 0.00045 mM for N-acetyldopamine (pH 7.4, 37°C) [Li 2012]; 0.00049 mM for aurintricarboxylic acid (pH 7.4, 37°C) [Li 2012]; 0.00059 mM for dihydrexidine (pH 7.4, 37°C) [Li 2012]; 0.0007 mM for 6-amino-6,7-dihydroxy-1,2,3,4-tetrahydronaphthalene (pH 7.4, 37°C) [Li 2012]; 0.0013 mM for (R)-apomorphine (pH 7.4, 37°C) [Li 2012]; 0.0013 mM for SKF-89626 (pH 7.4, 37°C) [Li 2012]; 0.0013 mM for (1R,2S)-(-)-ephedrine (pH 7.4, 37°C) [Li 2012]; 0.0017 mM for (R)-2,10,11-trihydroxyaporphine (pH 7.4, 37°C) [Li 2012]; 0.0018 mM for piceatannol (pH 7.4, 37°C) [Li 2012]; 0.002 mM for hispidin (pH 7.4, 37°C) [Li 2012]; 0.0026 mM for hydroquinone (pH 7.4, 37°C) [Li 2012]; 0.0028 mM for ebselen (pH 7.4, 37°C) [Li 2012]; 0.0029 mM for (R)-N-allylnorapomorphine (pH 7.4, 37°C) [Li 2012]; 0.003 mM for iodoacetamide (pH 7.4, 37°C) [Li 2012]; 0.0034 mM for myricetin (pH 7.4, 37°C) [Li 2012]; 0.0035 mM for 4-[(2-sulfanyl-1H-imidazol-1-yl)methyl]phenol (pH 7.4, 37°C) [Li 2012]; 0.004 mM for 6-hydroxy-DL-DOPA (pH 7.4, 37°C) [Li 2012]; 0.0053 mM for (S)-carbidopa (pH 7.4, 37°C) [Li 2012]; 0.0056 mM for PPNDS tetrasodium (pH 7.4, 37°C) [Li 2012]; 0.006 mM for (R)-propylnorapomorphine (pH 7.4, 37°C) [Li 2012]; 0.0064 mM for 5'-guanidinonaltrindole (pH 7.4, 37°C) [Li 2012]; 0.0075 mM for cephapirin (pH 7.4, 37°C) [Li 2012]; 0.0088 mM for nordihydroguaiaretic acid (pH 7.4, 37°C) [Li 2012]; 0.0091 mM for dephostatin (pH 7.4, 37°C) [Li 2012]; 0.013 mM for methyl 3-hydroxy-DL-tyrosinate (pH 7.4, 37°C) [Li 2012]; 0.013 mM for (R)-2,10,11-trihydroxy-N-propyl-noraporphine (pH 7.4, 37°C) [Li 2012]; 0.019 mM for 3,4-dihydroxyphenylacetic acid (pH 7.4, 37°C) [Li 2012]; 0.027 mM for 1-phenyl-2,3,4,5-tetrahydro-1H-3-benzazepine-7,8-diol (pH 7.4, 37°C) [Li 2012]; 0.029 mM for SCH202676 (pH 7.4, 37°C) [Li 2012]; 0.085 mM for caffeic acid (pH 7.4, 37°C) [Li 2012]
Function in Homo sapiens: metabolism (human mitochondrial and nuclear DNA are edited by APOBEC3A. The degree of editing is much greater in patients lacking the uracil DNA-glycolyase gene) [Suspene 2011]
Localisation in Homo sapiens: cytoplasm (a small fraction of human mitochondrial genomes are edited by APOBEC3 deaminases in the cytoplasm) [Suspene 2011]
Source tissue in Homo sapiens: HEK-293 cell [Li 2012]
Variants in Homo sapiens: C320A (mutant shows anti-HIV-1 activity comparable to wild-type) [Dang 2011]; C320D (mutant shows anti-HIV-1 activity comparable to wild-type) [Dang 2011]; C320F (mutant shows anti-HIV-1 activity comparable to wild-type) [Dang 2011]; C320K (mutant shows anti-HIV-1 activity comparable to wild-type) [Dang 2011]; C320L (mutant shows anti-HIV-1 activity comparable to wild-type) [Dang 2011]; C320Q (mutant shows anti-HIV-1 activity comparable to wild-type) [Dang 2011]; C320S (mutant shows anti-HIV-1 activity comparable to wild-type) [Dang 2011]; C320T (mutant shows anti-HIV-1 activity comparable to wild-type) [Dang 2011]; C320W (mutant shows anti-HIV-1 activity comparable to wild-type) [Dang 2011]; C320Y (A3DE catalytic activity is significantly increased which in turn increases antiviral activity by more than 20fold) [Dang 2011]; C320Y/E264Q (insertion of E264Q mutation completely disrupts C320Y activity, virion packaging capability is not impaired. Thus, the activity of C320Y does require an active cytidine deaminase) [Dang 2011]; DELTA307 (mutant shows disrupted anti-HIV activity) [Dang 2011]; DELTA320 (deletion mutant shows anti-HIV-1 activity comparable to wild-type) [Dang 2011]; Y307A (mutant shows disrupted anti-HIV activity) [Dang 2011]; Y307C (mutant shows disrupted anti-HIV activity) [Dang 2011]; Y307K (mutant shows disrupted anti-HIV activity) [Dang 2011]; Y307R (mutant shows disrupted anti-HIV activity) [Dang 2011]
pH optimum in Homo sapiens: 7.4 (assay at) [Li 2012]
Temperature optimum in Homo sapiens: 37 °C (assay at) [Li 2012]
Cloning in Homo sapiens: expression in Clostridium sp. [Tirandaz 2006]
Application in Homo sapiens: medicine (efficiency of liposome-mediated cytosine deaminase suicide gene therapy can be improved by radiation. With HR-8348 tumor xenograft model, tumor volume is inhibited by 81.5%, 48.5%, and 37.5%, in the combined enzyme/5-fluorocytosine with radiation group, enzyme/5-fluorocytosine group and radiation group, and the wet weight of tumor is decreased by 80%, 41.7%, and 37.7%, resp.) [Li 2005]; diagnostics (the enzyme, expressed by Clostridium sp., can be used for detection of Clostridia-containing tumors in humans using clostridial directed 5-fluorouracil prodrug therapy) [Tirandaz 2006]
Names used in Homo sapiens: APOBEC3G [Li 2012]; A3DE [Dang 2011]; APOBEC3 [Dang 2011, Suspene 2011]

Protein in Pseudomonas chlororaphis subsp. aureofaciens: IFO 3521 [Sakai 1976, Katsuragi 1986b, Kim 1987a]; type P; IFO 3521 [Sakai 1975b]; studied in [Yu 1976a, West 1988, Yu 1998, Kim 1998]; type P [Yu 1976b]
Natural substrates and products in Pseudomonas chlororaphis subsp. aureofaciens: cytosine + H2O -> uracil + NH3 [Sakai 1976, Sakai 1975b, Yu 1976a, Yu 1976b, West 1988, Katsuragi 1986b, Kim 1987a, Yu 1998, Kim 1998]
Substrates and products in Pseudomonas chlororaphis subsp. aureofaciens: 5-methylcytosine + H2O -> thymine + NH3 [Sakai 1975b, Yu 1976a, Yu 1976b, Yu 1998, Kim 1998]; creatinine + H2O -> N-methylhydantoin + NH3 [Kim 1987a]
Metals and ions in Pseudomonas chlororaphis subsp. aureofaciens: BaCl2 [Yu 1976a]; FeCl3 [Yu 1976a]; BaCl2 (1.0 mM, relative activity 105%) [Yu 1976b]; CaCl2 (1.0 mM, relative activity 113%) [Yu 1976b]; FeCl3 (1.0 mM, relative activity 130%) [Yu 1976b]; KCl (1.0 mM, relative activity 116%) [Yu 1976b]; NaCl (1.0 mM, relative activity 107%) [Yu 1976b]; SnCl2 (1.0 mM, relative activity 122%) [Yu 1976b]; CaCl2 [Katsuragi 1986b]
Activators (+) in Pseudomonas chlororaphis subsp. aureofaciens: ATP [Yu 1976a]; GTP [Yu 1976a]; ITP [Yu 1976a, Yu 1976b]; L-amino acids [Yu 1976a, Yu 1976b, Katsuragi 1986b]; L-asparagine [Yu 1976a]; L-aspartic acid [Yu 1976a, Katsuragi 1986b]; L-Glutamic acid [Yu 1976a, Katsuragi 1986b]; L-glutamine [Yu 1976a, Katsuragi 1986b]; L-histidine [Yu 1976a, Katsuragi 1986b]; L-hydroxyproline [Yu 1976a, Katsuragi 1986b]; L-methionine [Yu 1976a]; phosphate [Yu 1976a, West 1988]; 2-mercaptoethanol (1 mM, relative activity 108%) [Yu 1976b]; alpha,alpha'-dipyridyl (1 mM, relative activity 104%) [Yu 1976b]; ATP (1.0 mM, substrate cytosine, relative activity 105%, substrate 5-methylcytosine relative activity 113%) [Yu 1976b]; dGMP (1.0 mM, substrate cytosine, relative activity 109%) [Yu 1976b]; EDTA (1 mM, relative activity 111%) [Yu 1976b]; L-asparagine (10.0 mM, relative activity 156%) [Yu 1976b]; L-aspartic acid (10.0 mM, relative activity 158%) [Yu 1976b]; L-cysteine (10.0 mM, relative activity 138%) [Yu 1976b]; L-Glutamic acid (10.0 mM, relative activity 135%) [Yu 1976b]; L-glutamine (10.0 mM, relative activity 120%) [Yu 1976b]; L-histidine (10.0 mM, relative activity 148%) [Yu 1976b]; L-hydroxyproline (10.0 mM, relative activity 141%) [Yu 1976b]; L-methionine (10.0 mM, relative activity 139%) [Yu 1976b]; NaCN (1 mM, relative activity 104%) [Yu 1976b]; phosphate (1.0 mM, relative activity 140%) [Yu 1976b]; Sodium azide (1 mM, relative activity 101%) [Yu 1976b]; trichloroacetate (1 mM, relative activity 101%) [Yu 1976b]; EDTA [Katsuragi 1986b]
Inhibitors (-) in Pseudomonas chlororaphis subsp. aureofaciens: Mn2+ [Yu 1976b]; p-mercuribenzoate [Yu 1976b]
KM in Pseudomonas chlororaphis subsp. aureofaciens: 0.57 mM for 5-Methylcytosine [Yu 1976b]; 4.5 mM for cytosine [Yu 1976b]
Specific activity in Pseudomonas chlororaphis subsp. aureofaciens: 0.58 µmol/min/mg [Sakai 1975b]
Subunits in Pseudomonas chlororaphis subsp. aureofaciens: polymer (12-16 * 45000, SDS-PAGE) [Sakai 1975b]; polymer [Yu 1976b]
Molecular weight in Pseudomonas chlororaphis subsp. aureofaciens: 45000 Da (12-16 * 45000, SDS-PAGE) [Sakai 1975b]; 630000 Da (gel filtration) [Sakai 1975b]; 630000 Da [Yu 1976b]
pH optimum in Pseudomonas chlororaphis subsp. aureofaciens: 10 [Yu 1976b]
Temperature optimum in Pseudomonas chlororaphis subsp. aureofaciens: 40-45 °C [Yu 1976b]
pH stability in Pseudomonas chlororaphis subsp. aureofaciens: 8-9 [Sakai 1975b]
Stability in Pseudomonas chlororaphis subsp. aureofaciens: unstable in absence of reducing agents [Sakai 1975b]
Oxidation stability in Pseudomonas chlororaphis subsp. aureofaciens: unstable [Sakai 1975b, Yu 1976b]
Names used in Pseudomonas chlororaphis subsp. aureofaciens: cytosine deaminase P [Yu 1976b]

Protein in Serratia marcescens: IFO 3054 [Sakai 1976, Sakai 1975a, Katsuragi 1986b]; type S; IFO 3054 [Sakai 1975b]; studied in [Yu 1976a, West 1988, Yu 1991, Yu 1998, Kim 1998]; type S [Yu 1976b]
Natural substrates and products in Serratia marcescens: cytosine + H2O -> uracil + NH3 [Sakai 1976, Sakai 1975a, Sakai 1975b, Yu 1976a, Yu 1976b, West 1988, Katsuragi 1986b, Yu 1991, Yu 1998, Kim 1998]
Substrates and products in Serratia marcescens: 5-methylcytosine, cytidine, 5'-CMP, adenine, adenosine, 5'-AMP, guanine, guanosine, 5'-GMP and GMP are no substrates [Sakai 1975a, Sakai 1975b]
Metals and ions in Serratia marcescens: BaCl2 (1.0 mM, relative activity 110%) [Yu 1976a]; FeCl3 (1.0 mM, relative activity 115%) [Yu 1976a]; FeCl3 [Yu 1976b]
Activators (+) in Serratia marcescens: ATP [Sakai 1975a, Yu 1976b]; phosphate [Sakai 1975a, Yu 1976b, West 1988]; ATP (10.0 mM, relative activity 154%) [Yu 1976a]; dAMP (10.0 mM, relative activity 154%) [Yu 1976a]; GDP (10.0 mM, relative activity 176%) [Yu 1976a]; GTP (10.0 mM, relative activity 171%) [Yu 1976a]; IDP (10.0 mM, relative activity 152%) [Yu 1976a]; ITP (10.0 mM, relative activity 155%) [Yu 1976a]; L-amino acids [Yu 1976a, Yu 1976b, Katsuragi 1986b]; L-asparagine (10.0 mM, relative activity 150%) [Yu 1976a]; L-aspartic acid (10.0 mM, relative activity 144%) [Yu 1976a]; L-cysteine (10.0 mM, relative activity 160%) [Yu 1976a]; L-Glutamic acid (10.0 mM, relative activity 138%) [Yu 1976a]; L-glutamine (10.0 mM, relative activity 143%) [Yu 1976a]; L-histidine (10.0 mM, relative activity 160%) [Yu 1976a]; L-hydroxyproline (10.0 mM, relative activity 150%) [Yu 1976a]; L-methionine (10.0 mM, relative activity 150%) [Yu 1976a]; phosphate (1.0 mM, relative activity 170%) [Yu 1976a]; sulfate (1.0 mM, relative activity 110%) [Yu 1976a]; sulfite (1.0 mM, relative activity 105%) [Yu 1976a]; ITP [Yu 1976b]; L-asparagine [Yu 1976b]; L-aspartic acid [Yu 1976b, Katsuragi 1986b]; L-histidine [Yu 1976b, Katsuragi 1986b]; L-methionine [Yu 1976b]; L-Glutamic acid [Katsuragi 1986b]; L-glutamine [Katsuragi 1986b]; L-hydroxyproline [Katsuragi 1986b]
Inhibitors (-) in Serratia marcescens: Cd2+ [Yu 1976a, Yu 1991, Kim 1998]; Co2+ [Yu 1976a]; Cu2+ [Yu 1976a, Katsuragi 1986b, Yu 1991, Yu 1998, Kim 1998]; deoxyguanosine [Yu 1976a, Yu 1976b]; dGMP [Yu 1976a, West 1988]; Hg2+ [Yu 1976a, Katsuragi 1986b, Yu 1991, Yu 1998, Kim 1998]; Ni2+ [Yu 1976a]; Zn2+ [Yu 1976a]
KM in Serratia marcescens: 3.4 mM for cytosine [Yu 1976a]
Specific activity in Serratia marcescens: 1.2 µmol/min/mg [Sakai 1975a]; 0.44 µmol/min/mg [Sakai 1975b]
Subunits in Serratia marcescens: octamer (8 * 72000, SDS-PAGE) [Sakai 1975a, Sakai 1975b]; octamer [Yu 1976b]
Molecular weight in Serratia marcescens: 72000 Da (8 * 72000, SDS-PAGE) [Sakai 1975a, Sakai 1975b]; 580000 Da (gel filtration) [Sakai 1975a, Sakai 1975b]; 580000 Da [Yu 1976b, Yu 1991]
pH optimum in Serratia marcescens: 9.5 (with cytosine as substrate) [Yu 1976a]
Temperature optimum in Serratia marcescens: 45 °C [Yu 1976a]
Temperature range in Serratia marcescens: 30-70 °C [Yu 1976a]
pH stability in Serratia marcescens: 8 [Sakai 1975b]
Thermal stability in Serratia marcescens: 70 °C (after treating for 10 min at pH 7, 75% activity remains) [Sakai 1975a]; 75 °C (75% activity remains after treatment for 10 min, pH 7) [Sakai 1975b]
Stability in Serratia marcescens: stable in cell-free extracts [Sakai 1975a]
Oxidation stability in Serratia marcescens: stable [Sakai 1975b, Yu 1976b]
Names used in Serratia marcescens: cytosine deaminase S [Yu 1976b]

Protein in Chromobacterium violaceum: YK 391 [Yu 1998, Kim 1998]; intracellular isoform [Kim 2005, Kim 2004]
Natural substrates and products in Chromobacterium violaceum: cytosine + H2O -> uracil + NH3 [Yu 1998, Kim 1998]
Substrates and products in Chromobacterium violaceum: 5-fluorocytosine + H2O -> 5-fluorouracil + NH3 [Yu 1998, Kim 1998, Kim 2004]; 5-methylcytosine + H2O -> thymine + NH3 [Yu 1998, Kim 1998, Kim 2004]; 6-azacytosine + H2O -> 6-azauracil + NH3 [Kim 2004]; cytidine + H2O -> 1-beta-D-ribofuranosylpyrimidin-2(1H)-one + NH3 [Kim 2004]; cytosine + H2O -> uracil + NH3 [Kim 2004]; no substrate: 5-azacytosine [Kim 2004]
Metals and ions in Chromobacterium violaceum: Fe2+ [Kim 1998]
Activators (+) in Chromobacterium violaceum: ethylacetoimidate [Yu 1998]; 1-ethyl-3-(3-dimethylaminopropyl)carbodiimide (1.0 mM + glycine methyl ester, relative activity 102%) [Kim 1998]; ethylacetoimidate (1.0 mM, relative activity 102%) [Kim 1998]
Inhibitors (-) in Chromobacterium violaceum: Chloramine T [Yu 1998, Kim 1998]; Cu2+ [Yu 1998, Kim 1998]; Fe2+ [Yu 1998, Kim 1998]; Hg2+ [Yu 1998, Kim 1998]; o-phenanthroline [Yu 1998, Kim 1998, Kim 2004]; p-chloromercuribenzoic acid [Yu 1998, Kim 1998]; phenylmethylsulfonyl fluoride [Yu 1998, Kim 1998]; pyridoxal-5'-phosphate [Yu 1998, Kim 1998]; alpha,alpha'-dipyridyl [Kim 1998]; Cd2+ [Kim 1998]; diethyldicarbonate [Kim 1998]; p-hydroxymercuribenzoate [Kim 1998]; chloramine-T (complete inhibition, reversed by cytosine) [Kim 2005]; Iodine (complete inhibition, reversed by cytosine) [Kim 2005]; N-bromosuccinimide (complete inhibition, reversed by cytosine) [Kim 2005]; p-chloromercuribenzoate (complete inhibition, reversed by cytosine, cysteine, dithiothreitol or 2-mercaptoethanol) [Kim 2005]; phenylmethylsulfonyl fluoride (strong, reversed by cytosine) [Kim 2005]; pyridoxal 5'-phosphate (strong, reversed by cytosine) [Kim 2005]; 2,2'-dipyridyl [Kim 2004]; 2-thiocytosine (weak) [Kim 2004]; 2-Thiouracil (strong) [Kim 2004]; 5-Azacytosine (weak) [Kim 2004]; chloramine-T [Kim 2004]; Cu2+ (strong) [Kim 2004]; Fe3+ (strong) [Kim 2004]; Hg2+ (strong) [Kim 2004]; N-bromosuccinimide [Kim 2004]; p-chloromercuribenzoate [Kim 2004]; Pb2+ (strong) [Kim 2004]; Zn2+ (strong) [Kim 2004]
KM in Chromobacterium violaceum: 0.38 mM for cytosine (pH 7.5, 30°C) [Kim 2004]; 0.87 mM for 5-fluorocytosine (pH 7.5, 30°C) [Kim 2004]; 2.32 mM for 5-Methylcytosine (pH 7.5, 30°C) [Kim 2004]
Localisation in Chromobacterium violaceum: extracellular [Yu 1998, Kim 1998]
Subunits in Chromobacterium violaceum: dimer (2 * 78000) [Kim 1998]; dimer (2 * 63000, SDS-PAGE) [Kim 2004]
Molecular weight in Chromobacterium violaceum: 78000 Da (2 * 78000) [Kim 1998]; 156000 Da [Kim 1998]; 63000 Da (2 * 63000, SDS-PAGE) [Kim 2004]; 126000 Da [Kim 2004]
pH optimum in Chromobacterium violaceum: 7.5 [Kim 2004]
Temperature optimum in Chromobacterium violaceum: 30 °C [Kim 2004]
pH stability in Chromobacterium violaceum: 6-8 [Kim 2004]
Thermal stability in Chromobacterium violaceum: 30 °C (stable for a week) [Kim 2004]; 60 °C (5 min, 70% residual activity) [Kim 2004]
Application in Chromobacterium violaceum: medicine (treatment of cancer by infecting or implanting cytosine deaminase capsules near the tumor of a cancer patient) [Kim 1998]

Protein in Aspergillus fumigatus: IFO5840 [Yu 1991, Erbs 1997]; studied in [Yu 1998, Kim 1998]
Natural substrates and products in Aspergillus fumigatus: cytosine + H2O -> uracil + NH3 [Yu 1991, Erbs 1997, Yu 1998, Kim 1998]
Substrates and products in Aspergillus fumigatus: 5-fluorocytosine + H2O -> 5-fluorouracil + NH3 [Yu 1991, Yu 1998, Kim 1998]; 5-methylcytosine + H2O -> thymine + NH3 [Yu 1991, Yu 1998, Kim 1998]
Activators (+) in Aspergillus fumigatus: diethyldicarbonate (1.0 mM, relative activity 102%) [Yu 1998]; ethylacetoimidate (1.0 mM, relative activity 101%) [Yu 1998]; ethylacetoimidate [Kim 1998]
Inhibitors (-) in Aspergillus fumigatus: 5,5'-dithiobis(2-nitrobenzoic acid) [Yu 1991]; ATP [Yu 1991, Yu 1998]; Cd2+ [Yu 1991, Kim 1998]; Cu2+ [Yu 1991, Yu 1998, Kim 1998]; Fe2+ [Yu 1991, Yu 1998, Kim 1998]; Hg2+ [Yu 1991, Yu 1998, Kim 1998]; o-phenanthroline [Yu 1991, Yu 1998, Kim 1998]; p-chloromercuribenzoic acid [Yu 1991, Yu 1998, Kim 1998]; Pb2+ [Yu 1991, Yu 1998]; UTP [Yu 1991, Yu 1998]; Chloramine T [Yu 1998, Kim 1998]; N-bromosuccinimide [Yu 1998]; phenylmethylsulfonyl fluoride [Yu 1998, Kim 1998]; pyridoxal-5'-phosphate [Yu 1998, Kim 1998]
KM in Aspergillus fumigatus: 2 mM for cytosine [Yu 1991]; 6.5 mM for 5-fluorocytosine [Yu 1991]; 36 mM for 5-Methylcytosine [Yu 1991]
Specific activity in Aspergillus fumigatus: 2.3 µmol/min/mg [Yu 1991]
Localisation in Aspergillus fumigatus: extracellular [Yu 1991, Yu 1998, Kim 1998]
Subunits in Aspergillus fumigatus: monomer (1 * 32000, SDS-PAGE) [Yu 1991, Yu 1998]
Molecular weight in Aspergillus fumigatus: 31000 Da (gel filtration) [Yu 1991]; 32000 Da (SDS-PAGE) [Yu 1991, Yu 1998]
pH optimum in Aspergillus fumigatus: 7 [Yu 1991]
Temperature optimum in Aspergillus fumigatus: 30 °C (at pH 7) [Yu 1991]; 35 °C [Yu 1991]
pH stability in Aspergillus fumigatus: 5.5-8 [Yu 1991]
Thermal stability in Aspergillus fumigatus: 45 °C (extremely thermo-unstable, loses more than 85% activity when heated for 10 min at pH 7) [Yu 1991]
Storage in Aspergillus fumigatus: 4°C, pH 5.5-8.0, stable for at least 24 h [Yu 1991]

Protein in Salmonella enterica subsp. enterica serovar Typhimurium: HD11-AE2 [West 1982, West 1988]; studied in [Katsuragi 1986b, Yu 1991, Erbs 1997, Yu 1998, Kim 1998]
Natural substrates and products in Salmonella enterica subsp. enterica serovar Typhimurium: cytosine + H2O -> uracil + NH3 [West 1982, West 1988, Katsuragi 1986b, Yu 1991, Erbs 1997, Yu 1998, Kim 1998]
Substrates and products in Salmonella enterica subsp. enterica serovar Typhimurium: 5-fluorocytosine + H2O -> 5-fluorouracil + NH3 [West 1982, West 1988, Katsuragi 1986b, Yu 1991, Yu 1998, Kim 1998]; 5-methylcytosine, cytidine, deoxycytidine and CMP are no substrates [West 1982]
Activators (+) in Salmonella enterica subsp. enterica serovar Typhimurium: phosphate [West 1982, West 1988]
Inhibitors (-) in Salmonella enterica subsp. enterica serovar Typhimurium: Co2+ [West 1982]; Cu2+ [West 1982, Katsuragi 1986b, Yu 1991, Yu 1998, Kim 1998]; Fe3+ [West 1982]; orotidine-5'-monophosphate [West 1982, West 1988]; Zn2+ [West 1982]
KM in Salmonella enterica subsp. enterica serovar Typhimurium: 0.74 mM for cytosine [West 1982]
Specific activity in Salmonella enterica subsp. enterica serovar Typhimurium: 17 µmol/min/mg [West 1982]; 21.4 µmol/min/mg [West 1988]
Subunits in Salmonella enterica subsp. enterica serovar Typhimurium: tetramer (4 * 54000, SDS-PAGE) [West 1982, West 1988]; tetramer [Katsuragi 1986b]
Molecular weight in Salmonella enterica subsp. enterica serovar Typhimurium: 54000 Da (4 * 54000, SDS-PAGE) [West 1982, West 1988]; 230000 Da (gel filtration) [West 1982]; 230000 Da [Yu 1991]
pH optimum in Salmonella enterica subsp. enterica serovar Typhimurium: 7.3-7.5 [West 1982]
pH range in Salmonella enterica subsp. enterica serovar Typhimurium: 6.5-9 [West 1982]
Temperature optimum in Salmonella enterica subsp. enterica serovar Typhimurium: 45-50 °C [West 1982]
Thermal stability in Salmonella enterica subsp. enterica serovar Typhimurium: 75 °C (still active at, able to withstand high temperature denaturation) [West 1982]
Stability in Salmonella enterica subsp. enterica serovar Typhimurium: exceptionally stable to denaturation [West 1982]
Storage in Salmonella enterica subsp. enterica serovar Typhimurium: 4°C, pH 6.5-9, no loss of activity over a 2 week period [West 1982]

References:
[Sakai 1976] Sakai, T.; Yu, T.; Omata, S. Distribution of enzymes related to cytidine degradation in bacteria (1976), Agric. Biol. Chem., 40, 1893-1895.
[Sakai 1975a] Sakai, T.; Yu, T.; Tabe, H.; Omata, S. Purification of cytosine deaminase from Serratia marcescens (1975), Agric. Biol. Chem., 39, 1623-1629.
[Sakai 1975b] Sakai, T.; Yu, T.; Taniguchi, K.; Omata, S. Purification of cytosine deaminase from Pseudomonas aureofaciens (1975), Agric. Biol. Chem., 39, 2015-2020.
[Yu 1976a] Yu, T.; Sakai, T.; Omata, S. Kinetic properties of cytosine deaminase from Serratia marcescens (1976), Agric. Biol. Chem., 40, 543-549.
[Yu 1976b] Yu, T.; Sakai, T.; Omata, S. Kinetic properties of cytosine deaminase from Pseudomonas aureofaciens (1976), Agric. Biol. Chem., 40, 551-557.
[West 1982] West, T.P.; Shanley, M.S.; O'Donovan, G.A. Purification and some properties of cytosine deaminase from Salmonella typhimurium (1982), Biochim. Biophys. Acta, 791, 251-258.
[West 1988] West, T.P. Effect of pyrophosphate and orotidine monophosphate on cytosine deaminase regulatory properties (1988), Experientia, 41, 1563-1564.
[Katsuragi 1986b] Katsuragi, T.; Sakai, T.; Matsumoto, K.; Tonomura, K. Cytosine deaminase from Escherichia coli-production, purification and some characteristics (1986), Agric. Biol. Chem., 50, 1721-1730.
[Kim 1987a] Kim, J.M.; Shimizu, S.; Yamada, H. Cytosine deaminase that hydrolyzes creatinine to N-methylhydantoin in various cytosine deaminase-forming microorganisms (1987), Arch. Microbiol., 147, 58-63.
[Yu 1991] Yu, T.S.; Kim, J.K.; Kasuragi, T.; Sakai, T.; Tonomura, K. Purification and properties of cytosine deaminase from Aspergillus fumigatus (1991), J. Ferment. Bioeng., 72, 266-269.
[Erbs 1997] Erbs, P.; Exinger, F.; Jund, R. Characterization of the Saccharomyces cerevisiae FCY1 gene encoding cytosine deaminase and its homologue FCA1 of Candida albicans (1997), Curr. Genet., 31, 1-6.
[Yu 1998] Yu, T.S.; Kim, J.; Kim, H.S. Chemical modification of cytosine deaminase from Aspergillus fumigatus (1998), J. Microbiol., 36, 39-42.
[Kim 1998] Kim, T.H.; Yu, T.S. Chemical modification of extracellular cytosine deaminase from Chromobacterium violaceum YK 391 (1998), J. Microbiol. Biotechnol., 8, 581-587.
[Hsu 2003] Hsu, Y.H.; Hu, C.Y.; Lin, J.J.; Liaw, S.H. Crystallization and preliminary crystallographic analysis of yeast cytosine deaminase (2003), Acta Crystallogr. Sect. D, 59, 950-952.
[Ko 2003] Ko, T.P.; Lin, J.J.; Hu, C.Y.; Hsu, Y.H.; Wang, A.H.; Liaw, S.H. Crystal structure of yeast cytosine deaminase. Insights into enzyme mechanism and evolution (2003), J. Biol. Chem., 278, 19111-19117.
[Ireton 2004] Ireton, G.C.; Stoddard, B.L. Microseed matrix screening to improve crystals of yeast cytosine deaminase. [Erratum to document cited in CA141:019564] (2004), Acta Crystallogr. Sect. D, D60, 801.
[Kim 2005] Kim, J.; Kim, T.H.; Yu, T.S. Chemical modification of intracellular cytosine deaminase from Chromobacterium violaceum YK 391 (2005), Biotechnol. Bioprocess Eng., 10, 180-185.
[Li 2005] Li, S.; Yu, B.; An, P.; Chen, G.; Lu, W.; Cai, H.; Guo, W.; Zuo, F. Combined liposome-mediated cytosine deaminase gene therapy with radiation in killing rectal cancer cells and xenografts in athymic mice (2005), Clin. Cancer Res., 11, 3574-3578.
[Kim 2004] Kim, J.; Yu, T.S. Purification and properties of intracellular cytosine deaminase from Chromobacterium violaceum YK 391 (2004), J. Microbiol. Biotechnol., 14, 1182-1189.
[Xing 2008] Xing, L.; Deng, X.; Kotedia, K.; Ackerstaff, E.; Ponomarev, V.; Clifton Ling, C.; Koutcher, J.A.; Li, G.C. Non-invasive molecular and functional imaging of cytosine deaminase and uracil phosphoribosyltransferase fused with red fluorescence protein (2008), Acta Oncol., 47, 1211-1220.
[Ou-Yang 2006] Ou-Yang, F.; Lan, K.L.; Chen, C.T.; Liu, J.C.; Weng, C.L.; Chou, C.K.; Xie, X.; Hung, J.Y.; Wei, Y.; Hortobagyi, G.N.; Hung, M.C. Endostatin-cytosine deaminase fusion protein suppresses tumor growth by targeting neovascular endothelial cells (2006), Cancer Res., 66, 378-384.
[Chen 2007] Chen, J.K.; Hu, L.J.; Wang, D.; Lamborn, K.R.; Deen, D.F. Cytosine deaminase/5-fluorocytosine exposure induces bystander and radiosensitization effects in hypoxic glioblastoma cells in vitro (2007), Int. J. Radiat. Oncol. Biol. Phys., 67, 1538-1547.
[Tirandaz 2006] Tirandaz, H.; Salehi-Najafabadi, A.; Eslamifar, A. Cytosine deaminase producing Clostridium may be used in detection of tumors (2006), Med. Hypotheses, 67, 1257-1258.
[Maier 2006] Maier, A.G.; Braks, J.A.; Waters, A.P.; Cowman, A.F. Negative selection using yeast cytosine deaminase/uracil phosphoribosyl transferase in Plasmodium falciparum for targeted gene deletion by double crossover recombination (2006), Mol. Biochem. Parasitol., 150, 118-121.
[Mallano 2008] Mallano, A.; Zamboni, S.; Carpinelli, G.; Santoro, F.; Flego, M.; Ascione, A.; Gellini, M.; Tombesi, M.; Podo, F.; Cianfriglia, M. Generation and characterization of a human single-chain fragment variable (scFv) antibody against cytosine deaminase from yeast (2008), BMC Biotechnol., 8, 68.
[Kucerova 2008] Kucerova, L.; Matuskova, M.; Pastorakova, A.; Tyciakova, S.; Jakubikova, J.; Bohovic, R.; Altanerova, V.; Altaner, C. Cytosine deaminase expressing human mesenchymal stem cells mediated tumour regression in melanoma bearing mice (2008), J. Gene Med., 10, 1071-1082.
[Park 2009] Park, J.I.; Cao, L.; Platt, V.M.; Huang, Z.; Stull, R.A.; Dy, E.E.; Sperinde, J.J.; Yokoyama, J.S.; Szoka, F.C. Antitumor therapy mediated by 5-fluorocytosine and a recombinant fusion protein containing TSG-6 hyaluronan binding domain and yeast cytosine deaminase (2009), Mol. Pharm., 6, 801-812.
[Li 2012] Li, M.; Shandilya, S.M.; Carpenter, M.A.; Rathore, A.; Brown, W.L.; Perkins, A.L.; Harki, D.A.; Solberg, J.; Hook, D.J.; Pandey, K.K.; Parniak, M.A.; Johnson, J.R.; Krogan, N.J.; Somasundaran, M.; Ali, A.; Schiffer, C.A.; Harris, R.S. First-in-class small molecule inhibitors of the single-strand DNA cytosine deaminase APOBEC3G (2012), ACS Chem. Biol., 7, 506-517.
[Wang 2012] Wang, J.; Sklenak, S.; Liu, A.; Felczak, K.; Wu, Y.; Li, Y.; Yan, H. Role of glutamate 64 in the activation of the prodrug 5-fluorocytosine by yeast cytosine deaminase (2012), Biochemistry, 51, 475-486.
[Kucerova 2011] Kucerova, L.; Matuskova, M.; Hlubinova, K.; Bohovic, R.; Feketeova, L.; Janega, P.; Babal, P.; Poturnajova, M. Bystander cytotoxicity in human medullary thyroid carcinoma cells mediated by fusion yeast cytosine deaminase and 5-fluorocytosine (2011), Cancer Lett., 311, 101-112.
[Dang 2011] Dang, Y.; Abudu, A.; Son, S.; Harjes, E.; Spearman, P.; Matsuo, H.; Zheng, Y.H. Identification of a single amino acid required for APOBEC3 antiretroviral cytidine deaminase activity (2011), J. Virol., 85, 5691-5695.
[Suspene 2011] Suspene, R.; Aynaud, M.M.; Guetard, D.; Henry, M.; Eckhoff, G.; Marchio, A.; Pineau, P.; Dejean, A.; Vartanian, J.P.; Wain-Hobson, S. Somatic hypermutation of human mitochondrial and nuclear DNA by APOBEC3 cytidine deaminases, a pathway for DNA catabolism (2011), Proc. Natl. Acad. Sci. USA, 108, 4858-4863.
[Zhao 2017] Zhao, Y.; She, N.; Zhang, X.; Wang, C.; Mo, Y. Product release mechanism and the complete enzyme catalysis cycle in yeast cytosine deaminase (yCD) A computational study (2017), Biochim. Biophys. Acta, 1865, 1020-1029 .
[Blacklock 2018] Blacklock, K.M.; Yachnin, B.J.; Woolley, G.A.; Khare, S.D. Computational design of a photocontrolled cytosine deaminase (2018), J. Am. Chem. Soc., 140, 14-17 .
[Leonhardt 2019] Leonhardt, N.; Divol, F.; Chiarenza, S.; Deschamps, S.; Renaud, J.; Giacalone, C.; Laurent, N.; Berthome, R.; Peret, B. Tissue-specific inactivation by cytosine deaminase/uracil phosphoribosyl transferase as a tool to study plant biology (2019), Plant J., 101, 731-741 .